Curated chemical-gene interactions, Comparative Toxicogenomics Database
Organism: Platichthys flesus

The compound results in decreased activity of protein:
- G6PD (PMID 11856576)

The compound results in increased activity of protein:
- NQO1 (PMID 12088631)

Compound: Nitrofurantoin (MeSH D009582)
